Adrenal steroidogenesis pathway
Newborn Screening for Congenital Adrenal Hyperplasia: Review of Factors Affecting Screening Accuracy. Patrice K. Held, et al. Int J Neonatal Screen. 2020 Sep;6(3):67. PMC7569755, F1

Adrenal steroidogenesis pathway. Biosynthetic pathway of mineralocorticoids (aldosterone), glucocorticoids (cortisol), and sex hormones (testosterone) within the adrenal. Partitioning for synthesis of key steroids occurring within each of the three zones (zonal glomerulosa, zona fasciculate, and zona reticularis) is provided in the shaded areas. Dashed lines with arrow heads, as compared to solid lines, denotes enzyme steps have limited affinity for conversion of the substrate to the product. DHEA = dehydroepiandrosterone, 3βHSD = 3β-hydroxysteroid dehydrogenase.
